phosphatidylinositol 4-kinase (phosphatidylinositol 4-kinase alpha 1, PI4KA1, UniProt Q9SXA1)

Organism: Arabidopsis thaliana
EC: 2.7.1.67

Reactions catalysed
L-1-phosphatidyl-inositol + Adenosine triphosphate => 1-phosphatidyl-1D-myo-inositol 4-phosphate + Adenosine diphosphate + Hydrogen Ion

Function
Phosphatidylinositol 4-kinase is an enzyme in the cytosol that catalyzes a reaction in the D-myo-inositol (1,4,5)-trisphosphate biosynthesis pathway whereby an L-1-phosphatidyl-inositol is converted to a 1-phosphatidyl-1D-myo-inositol 4-phosphate. In Arabidopsis thaliana, there appears to be several different phosphatidylinositol 4-kinases (alpha, beta, gamma) that are each encoded by different genes.